Curated chemical-gene interactions, Comparative Toxicogenomics Database
Organism: Rattus norvegicus

The compound results in increased expression of protein:
- Cyp1a2, Cyp2b1, Cyp2e1, Fos (PMID 10696772)

Compound: 1,2,4,5-tetrachlorobenzene (MeSH C018673)
